Relations of Homo sapiens MIR4802 in Comparative Toxicogenomics Database, through Pathway Commons

MIR4802 is affected by chromium(6+) [PMID 35101437].